# ferredoxin hydrogenase large subunit
KEGG ortholog K00533
EC: 1.12.7.2

Reactions catalysed:
- 2 Reduced ferredoxin + 2 H+ <=> Hydrogen + 2 Oxidized ferredoxin (R00019)

Functional classification:
- KEGG Orthology (KO) > Not Included in Pathway or Brite > Unclassified: metabolism > Enzymes with EC numbers
- Enzymes > 1. Oxidoreductases > 1.12  Acting on hydrogen as donor > 1.12.7  With an iron-sulfur protein as acceptor > 1.12.7.2  ferredoxin hydrogenase

Cross-references:
- GO: 0008901

References:
- Pan G et al. Characterization of a [2Fe-2S] protein encoded in the iron-hydrogenase operon of Thermotoga maritima. J Biol Inorg Chem 8:469-74 (2003) doi:10.1007/s00775-002-0439-y
